RHEA:42556: 21S rRNA pseudouridine(2819) synthase

Enzyme classification: EC 5.4.99.43, 21S rRNA pseudouridine(2819) synthase
Equation: uridine(2819) in 21S rRNA = pseudouridine(2819) in 21S rRNA
Left side:
- uridine(2819) in 21S rRNA: GENERIC:10113; reactive part UMP residue (CHEBI:65315, position 2819)
Right side:
- pseudouridine(2819) in 21S rRNA: GENERIC:10114; reactive part psi-uridine residue (CHEBI:65314, position 2819)
Reaction SMILES (left to right): *O[C@H]1[C@@H](O)[C@H](N2C=CC(=O)NC2=O)O[C@@H]1COP(*)(=O)[O-]>>*O[C@H]1[C@@H](O)[C@H](C2=CNC(=O)NC2=O)O[C@@H]1COP(*)(=O)[O-]
Status: approved, chemically balanced.
Gene Ontology function: GO:0160143 21S rRNA pseudouridine(2819) synthase activity
Cross-references: MetaCyc RXN-12498
Specific form of: a uridine in rRNA = a pseudouridine in rRNA (RHEA:54568)

Enzymes curated in Swiss-Prot (6 proteins, 6 organisms):
- Saccharomyces cerevisiae (strain ATCC 204508 / S288c) (Baker's yeast): PUS5, 21S rRNA pseudouridine(2819) synthase (Q06244; experimental; PMID:10756195, PMID:25219674)
- Candida albicans (strain SC5314 / ATCC MYA-2876) (Yeast): PUS5, 21S rRNA pseudouridine(2819) synthase (Q5A0Y2; by similarity)
- Candida glabrata (strain ATCC 2001 / BCRC 20586 / JCM 3761 / NBRC 0622 / NRRL Y-65 / CBS 138) (Yeast) (Nakaseomyces glabratus): PUS5, 21S rRNA pseudouridine(2819) synthase (Q6FS81; by similarity)
- Debaryomyces hansenii (strain ATCC 36239 / CBS 767 / BCRC 21394 / JCM 1990 / NBRC 0083 / IGC 2968) (Yeast) (Torulaspora hansenii): PUS5, 21S rRNA pseudouridine(2819) synthase (Q6BNX8; by similarity)
- Eremothecium gossypii (strain ATCC 10895 / CBS 109.51 / FGSC 9923 / NRRL Y-1056) (Yeast) (Ashbya gossypii): PUS5, 21S rRNA pseudouridine(2819) synthase (Q750S3; by similarity)
- Kluyveromyces lactis (strain ATCC 8585 / CBS 2359 / DSM 70799 / NBRC 1267 / NRRL Y-1140 / WM37) (Yeast) (Candida sphaerica): PUS5, 21S rRNA pseudouridine(2819) synthase (Q6CQC4; by similarity)

Literature: PMID:10756195
